Reaction: 1-O-(2-Acetamido-2-deoxy-alpha-D-glucopyranosyl)-1D-myo-inositol 3-phosphate (MNXM1093217) + UDP (MNXM1102128) = UDP-N-acetyl-alpha-D-glucosamine (MNXM1104529) + 1D-myo-inositol 3-phosphate (MNXM1364686)
Not balanced or not checked.
Compounds:
- 1-O-(2-Acetamido-2-deoxy-alpha-D-glucopyranosyl)-1D-myo-inositol 3-phosphate (MNXM1093217; biggM:iacgam3p)
- UDP (MNXM1102128; chebi:58223), C9H11N2O12P2, charge -3, SMILES O=C1C=CN([C@@H]2O[C@H](COP(=O)([O-])OP(=O)([O-])[O-])[C@@H](O)[C@H]2O)C(=O)N1
- UDP-N-acetyl-alpha-D-glucosamine (MNXM1104529; chebi:57705), C17H25N3O17P2, charge -2, SMILES CC(=O)N[C@H]1[C@@H](OP(=O)([O-])OP(=O)([O-])OC[C@H]2O[C@@H](N3C=CC(=O)NC3=O)[C@H](O)[C@@H]2O)O[C@H](CO)[C@@H](O)[C@@H]1O
- 1D-myo-inositol 3-phosphate (MNXM1364686; chebi:58401), C6H11O9P, charge -2, SMILES O=P([O-])([O-])O[C@@H]1[C@@H](O)[C@H](O)[C@@H](O)[C@H](O)[C@@H]1O

The same reaction in each source database:
- BiGG: UDP C9H11N2O12P2 + 1-O-(2-Acetamido-2-deoxy-alpha-D-glucopyranosyl)-1D-myo-inositol 3-phosphate = H+ + UDP-N-acetyl-D-glucosamine + 1D-myo-Inositol 3-phosphate

Names: MNXR61204

Source identifiers: BiGG NAGINSP
MetaNetX MNXR159756
